Curated chemical-gene interactions, Comparative Toxicogenomics Database
Organism: Bos taurus

The compound results in decreased activity of protein:
- LPO (PMID 28594102)

Effects on cell and tissue processes:
- [[triphenylphosphinesilver binds to the compound] which binds to Nucleic Acids, Nucleotides, and Nucleosides] which results in increased DNA modification, in Thymus Gland (PMID 22552402)

Compound: 4-hydroxybenzoic acid (MeSH C038193)
